2-haloacid dehalogenase (configuration-inverting)
Rhea reaction RHEA:22188

Enzyme classification: EC 3.8.1.10, 2-haloacid dehalogenase (configuration-inverting); EC 3.8.1.9, (R)-2-haloacid dehalogenase
Equation: an (R)-2-haloacid + H2O = a (2S)-2-hydroxycarboxylate + a halide anion + H(+)
Participants:
- an (R)-2-haloacid [(R)-2-halocarboxylic acid anion]: CHEBI:137406; formula C2HO2RX, charge -1; SMILES *C(*)C(=O)[O-]
- H2O [water]: CHEBI:15377; formula H2O, charge 0; SMILES O
- a (2S)-2-hydroxycarboxylate [(2S)-2-hydroxy monocarboxylic acid anion]: CHEBI:58123; formula C2H2O3R, charge -1; SMILES *[C@H](O)C(=O)[O-]
- a halide anion [halide anion]: CHEBI:16042; formula X, charge -1; SMILES [*-]
- H(+) [hydron]: CHEBI:15378; formula H, charge 1; SMILES [H+]
Reaction SMILES (left to right): *C(*)C(=O)[O-].[H]O[H]>>*[C@H](O)C(=O)[O-].[*-].[H+]
Status: approved, chemically balanced.
Gene Ontology function: GO:0033975 (R)-2-haloacid dehalogenase activity
Cross-references: MetaCyc RXN-6264; KEGG R07308

Enzymes curated in Swiss-Prot (4 proteins, 4 organisms):
- Alcaligenes xylosoxydans xylosoxydans (Achromobacter xylosoxidans): dhlC, 2-haloacid dehalogenase, configuration-inverting (Q59168)
- Pseudomonas putida (Arthrobacter siderocapsulatus): hadD, (R)-2-haloacid dehalogenase (Q52086)
- Pseudomonas sp. (strain 113): 2-haloacid dehalogenase, configuration-inverting (O06652)
- Rhizobium sp. (strain NHG3): dehI, (R)-2-haloacid dehalogenase (Q8KLS9)

Literature: PMID:18889931, PMID:7068529, PMID:2380688, PMID:7142958, PMID:8654424, PMID:7103659, PMID:8074519
